Mercuric Ion Pore (Mer) Superfamily (Transporter Classification Database)
============================================================

Ai Yamaguchi, Dorjee G. Tamang, Milton H Saier, Jr. (2007). Mercury Transport in Bacteria. Water, Air, and Soil Pollution. 182: 219 - 234.
Timothy Mok, Jonathan S. Chen, Maksim A. Shlykov, Maksim A. Shlykov, Milton H. Saier Jr. (2012). Bioinformatic Analyses of Bacterial Mercury Ion (Hg2+) Transporters. Water, Air, and Soil Pollution. 223: 4445 - 4457.
1.A.72 -
The Mercuric Ion Pore (Mer) Superfamily